Automatic matches of the figure's words to Homo sapiens gene names (unchecked): BCAT1, EZH2, STAMBPL1, SLC25A44, RNF167, BCAT2, RAB1A, BCKDHB, BCKDHA, CDC20, MEIS1, BCKDK, ACLY

Caption: BCAA hypocatabolism promotes tumour development. Leucine affects mTORC activity by regulating the ubiquitination state of Sestrin2. BCAA accumulation promotes the progression of hepatocellular carcinoma, colorectal cancer, non-small cell lung cancer, and leukaemia by activating the mTORC signalling pathway. EZH2, MSI2 and NARSG12D are involved in regulating the expression of BCAT1, which leads to an increase in the catabolic reverse reaction of BCAAs and then promotes the activation of mTORC. The downregulation of BCAT2, BCKDHA and BCKDHB led to a reduction in BCAA catabolism and promotes the activation of mTORC. Deletion of PPM1K leads to BCAA accumulation by increasing the ubiquitination of MEIS1 and p21, damaging the dry nature of HSCs and LICs and leading to leukaemia. In addition, BCAA accumulation promotes ROS production through the PI3K/AKT signalling pathway, leading to mitochondrial dysfunction. BCAA accumulation caused by the overexpression of BCKDK may protect NSCLC cells by maintaining glycolysis and reducing ROS accumulation
Paper: Multiple roles of branched-chain amino acid metabolism in tumour progression. Lin Wang, et al. J Biomed Sci. 2025;32(NA). PMC11983764, F2
Pathway figure: BCAA hypocatabolism promotes tumour development
